Crp regulon
Cyanothece sp. PCC 8801, RegPrecise 3

Effector: Cyclic 3',5'-AMP
Regulator family: CRP
Regulator locus tag: PCC8801_0890
Regulog: Crp - Cyanobacteria
Regulator type: Transcription factor
Regulation mode: repressor (activator)
Size: 21 genes in 16 operons
Method: comparative genomics reconstruction; positions are relative to the first gene's start codon

Regulated operons:
- murF. Site: AGTGATCTGGGTCACA at -74 (score 4.8). Genes: murF (PCC8801_2372): UDP-N-acetylmuramoyl-tripeptide--D-alanyl-D-alanine ligase (EC 6.3.2.10).
- serS. Site: TTTGATCAATTTGACA at -155 (score 3.7). Genes: serS (PCC8801_3186): Seryl-tRNA synthetase (EC 6.1.1.11).
- nifX-nifK1-nifK2-nifW-hesA-hesB. Site: AGTGACAATGTTCATA at 21 (score 4.3). Genes: nifX (PCC8801_1790): Nitrogen fixation protein; nifK1 (PCC8801_1791): Nitrogen fixation protein; nifK2 (PCC8801_1792): Nitrogen fixation protein; nifW (PCC8801_1793): Nitrogenase-stabilizing/protective protein; hesA (PCC8801_1794): Nitrogen fixation related protein; hesB (PCC8801_1795): Nitrogen fixation related protein.
- sufR. Site: GTTGATTTAAGTCCTA at -41 (score 3.8). Genes: sufR (PCC8801_0414): Iron-sulfur cluster biogenesis regulator, DeoR family.
- SYNPCC7002_A0687. Site: TTTGATCTCGATCATT at -153 (score 3.8). Genes: SYNPCC7002_A0687 (PCC8801_0091): Conserved hypothetical protein.
- nifS. Site: TTTGAAAATTATCACC at -80 (score 3.9). Genes: nifS (PCC8801_1783): Cysteine desulfurase (EC 2.8.1.7).
- chlA-II. Site: TTTGATTTAATTCAAC at -250 (score 4.3). Genes: chlA-II (PCC8801_3705): Magnesium-protoporphyrin IX monomethyl ester cyclase 2 (EC 1.14.13.81).
- gap2. Site: ATTGAGCTAAAGCATA at -31 (score 4). Genes: gap2 (PCC8801_2557): Glyceraldehyde-3-phosphate dehydrogenase (EC 1.2.1.59).
- ackA. Site: GGTGACAGAAATCAAA at -203 (score 4.3). Genes: ackA (PCC8801_3887): Acetate kinase (EC 2.7.2.1).
- cupS. Site: ACTGATTTAATTCACT at -199 (score 4.2). Genes: cupS (PCC8801_1006): Carbon dioxide uptake protein.
- slr1503. Site: TGTGAGCTAAATCACT at -35 (score 4.6). Genes: slr1503 (PCC8801_0019): Predicted aldo/keto reductase.
- SYNPCC7002_A2113. Site: ATTGATATTAATCAAT at -115 (score 4.2). Genes: SYNPCC7002_A2113 (PCC8801_3693): Transglutaminase-like protein.
- ppa. Site: TGTGATACTCATCATA at -177 (score 4). Genes: ppa (PCC8801_2042): inorganic pyrophosphatase.
- rlpA. Site: GGTGAAATTAGGCAAA at -239 (score 3.8). Genes: rlpA (PCC8801_1079): Predicted lipoprotein A.
- apcC. Site: GATGTTTAAAGTCACC at 5 (score 3.9). Genes: apcC (PCC8801_2788): Phycobilisome linker polypeptide, allophycocyanin-associated.
- sigF. Site: AGTGACCTAAATTCCG at -271 (score 3.7). Genes: sigF (PCC8801_4329): RNA polymerase sigma-37.
